MNXR121440: isomaltose 6-alpha-glucohydrolase (configuration-inverting)

Reaction: isomaltose (MNXM1107787) + H2O (WATER) = beta-D-glucose (MNXM1364060) + D-glucose (MNXM1364061)
Mass and charge balanced.
Compounds:
- isomaltose (MNXM1107787; chebi:28189), C12H22O11, charge 0, SMILES OC[C@H]1O[C@H](OC[C@H]2OC(O)[C@H](O)[C@@H](O)[C@@H]2O)[C@H](O)[C@@H](O)[C@@H]1O
- H2O (WATER; mnx:WATER), H2O, charge 0, SMILES [H]O[H]
- beta-D-glucose (MNXM1364060; chebi:15903), C6H12O6, charge 0, SMILES OC[C@H]1O[C@@H](O)[C@H](O)[C@@H](O)[C@@H]1O
- D-glucose (MNXM1364061; chebi:4167), C6H12O6, charge 0, SMILES OC[C@H]1OC(O)[C@H](O)[C@@H](O)[C@@H]1O
EC numbers: 3.2.1.205 (isomaltose glucohydrolase)

The same reaction in each source database:
- KEGG R11791 (isomaltose 6-alpha-glucohydrolase (configuration-inverting)): Isomaltose + H2O <=> beta-D-Glucose + D-Glucose
- MetaCyc RXN-18147: isomaltose + H2O => beta-D-glucopyranose + D-glucopyranose
- Rhea 52752: isomaltose + H2O = beta-D-glucose + D-glucose
- ModelSEED rxn46950: H2O + Brachiose = D-Glucose + beta-D-Glucose
